MNXR185147: reaction in the MetaNetX namespace

Reaction: ACP (MNXM740696) + Desepoxy-mupirocin P (MNXM819129) = deoxymupirocin P-[acp] (MNXM743874) + H2O (WATER)
Not balanced or not checked.
Compounds:
- ACP (MNXM740696; seedM:cpd11493)
- Desepoxy-mupirocin P (MNXM819129; chebi:206069), C26H42O9, charge 0, SMILES C/C(=C\C(=O)OCCCCCCCCC(=O)O)C[C@@H]1OC[C@](O)(C/C=C/[C@@H](C)[C@H](C)O)[C@@H](O)C1=O
- deoxymupirocin P-[acp] (MNXM743874; metacycM:Deoxy-MupU-Product), C40H65N3O16PS*2, charge -1, SMILES [*]N[C@@H](COP(=O)([O-])OCC(C)(C)[C@@H](O)C(=O)NCCC(=O)NCCSC(=O)CCCCCCCCOC(=O)/C=C(\C)C[C@@H]1OC[C@](O)(C/C=C/[C@@H](C)[C@H](C)O)[C@@H](O)C1=O)C([*])=O
- H2O (WATER; mnx:WATER), H2O, charge 0, SMILES [H]O[H]

The same reaction in each source database:
- ModelSEED rxn43430: H2O + Deoxy-MupU-Product = H+ + ACP + 9-{[(2E)-4-[(2S,4R,5R)-4,5-dihydroxy-5-[(2E,4R,5S)-5-hydroxy-4-methylhex-2-en-1-yl]-3-oxooxan-2-yl]-3-methylbut-2-enoyl]oxy}nonanoate
